Ortholog: two-component system, sensor histidine kinase AauS
KEGG ortholog K17060
Symbol: aauS
EC: 2.7.13.3

[Pathways]
* Two-component system (map02020)

[Functional classification]
* KEGG Orthology (KO) > Brite Hierarchies > Protein families: signaling and cellular processes > Two-component system
* Enzymes > 2. Transferases > 2.7  Transferring phosphorus-containing groups > 2.7.13  Protein-histidine kinases > 2.7.13.3  histidine kinase
* Two-component system > Other families > AauS-AauR (acidic amino acids utilization)

[Genes in model organisms]
* Pseudomonas aeruginosa PAO1: PA1336

[Cross-references]
* COG: COG4191
* GO: 0000155

[References]
* Sonawane AM et al. The AauR-AauS two-component system regulates uptake and metabolism of acidic amino acids in Pseudomonas putida. Appl Environ Microbiol 72:6569-77 (2006) doi:10.1128/AEM.00830-06
